Pathway: glycerophospholipid metabolism
Organism: Acholeplasma laidlawii (strain PG-8A)

Class: Membrane lipid metabolism

Member: Glycerol-3-phosphate dehydrogenase [NAD(P)+], gene gpsA (ACL_0873), UniProt A9NGK6, EC 1.1.1.94
  dihydroxyacetone phosphate + NADH + H(+) => sn-glycerol 3-phosphate + NAD(+) [RHEA:11092]
  dihydroxyacetone phosphate + NADPH + H(+) => sn-glycerol 3-phosphate + NADP(+) [RHEA:11096]
  Location: Cytoplasm
  Evidence for the pathway: by sequence model
